Or11q2 (MGI:MGI:3031154)
GO-CAM causal activity model. Organism: Mus musculus.

Annotated activities:
- Or11q2 acts causally upstream of or within sensory perception of smell [sequence alignment: PMID 14611657]
- Or11q2 acts causally upstream of or within G protein-coupled receptor signaling pathway [sequence alignment: PMID 14611657]
- Or11q2 has olfactory receptor activity [sequence alignment: PMID 14611657]
Other statements:
- Or11q2 (located in membrane) [sequence alignment: PMID 14611657]